MNXR145773: Nucleoside-diphosphate kinase (ATP dIDP)

Reaction: dIDP (MNXM2174) + ATP (MNXM3) = ADP (MNXM40333) + dITP (MNXM728062)
Mass and charge balanced.
EC numbers: 2.7.4.6 (nucleoside-diphosphate kinase)

The same reaction in each source database:
- BiGG NDPK10 (Nucleoside-diphosphate kinase (ATP dIDP)): ADP C10H12N5O10P2 + DITP(4-) = ATP C10H12N5O13P3 + DIDP; 2'-deoxyinosine-5'-diphosphate(3-)
- BiGG NDPK10_1 (Nucleoside-diphophate kinase (ATP:IDP)): ADP C10H12N5O10P2 + DITP(4-) = ATP C10H12N5O13P3 + DIDP; 2'-deoxyinosine-5'-diphosphate(3-) + H+
- BiGG NDPK10m (Nucleoside-diphosphate kinase (ATP:dIDP), mitochondrial): ADP C10H12N5O10P2 + DITP(4-) = ATP C10H12N5O13P3 + DIDP; 2'-deoxyinosine-5'-diphosphate(3-)
- BiGG NDPK10n (Nucleoside-diphosphate kinase (ATP:dIDP), nuclear): ADP C10H12N5O10P2 + DITP(4-) = ATP C10H12N5O13P3 + DIDP; 2'-deoxyinosine-5'-diphosphate(3-)
- BiGG NDPKn10 (Nucleoside-diphophate kinase (ATP:IDP)): ADP C10H12N5O10P2 + DITP(4-) = ATP C10H12N5O13P3 + H+ + DIDP; 2'-deoxyinosine-5'-diphosphate(3-)
- KEGG R03530 (ATP:dIDP phosphotransferase): ATP + dIDP <=> ADP + dITP
- MetaCyc RXN-14228: ATP + dIDP <=> ADP + dITP
- Rhea 30939: dIDP + ATP = dITP + ADP
- ModelSEED rxn02517 (ATP:dIDP phosphotransferase; R03530): ATP + dIDP = ADP + dITP
- VMH NDPK10: ATP + dIDP => ADP + dITP(4-)
- VMH NDPK10m: ATP + dIDP => ADP + dITP(4-)
- VMH NDPK10n: ATP + dIDP => ADP + dITP(4-)
